Curated chemical-gene interactions, Comparative Toxicogenomics Database (part 1 of 2)
Organism: Homo sapiens

The compound results in increased expression of mRNA:
- ABCA5, ABHD17A, ABI3BP, ACOT13, ACSS2, ACVR1, ADA, ADCK2, ADGRG1, AFF3, AGBL5, ALDH3A2, ALDH5A1, ANKH, ANKRD20A12P, ANKRD30B, ANKRD6, ANTXR1, APBA2, APOBEC3B, APOBEC3D, APOBEC3G, APOL6, AR, ARHGAP18, ARHGAP44, ARNT2, ARRB1, ARSD, ASMTL, ASS1, ATP9A, ATXN1, ATXN7L1, AUTS2, B3GNT5, B4GALNT1, BAIAP2L1, BBS5, BIN1, BMP4, BTBD2, BTN3A1, C1QL4, C1R, C1S, C6orf47, CABLES1, CACHD1, CAPRIN2, CARMIL1, CBLB, CBX2, CCDC167, CCDC3, CCDC68, CCDC88C, CD68, CD82, CD99, CDK10, CDKL2, CDT1, CENPBD1P, CFAP119, CFAP69, CHMP1A, CLCN4, CLDN11, CLIP2, CMBL, CMIP, CNTNAP3, COL5A2, CPPED1, CPVL, CXCL16, CYBA, CYP27A1, DCLK2, DDAH2, DDO, DDR1, DDR2, DEF8, DENND1B, DHRS11, DIO2, DLGAP1-AS1, DLX1, DLX2, DNAH11, DOCK10, DOCK11, DPP4, DRAM1, DRC4, DSEL, DUSP10, DUSP22, DUXAP9, EDARADD, EDN1, EFHC1, EHMT2, ELOVL2, ELOVL7, EMC8, EML1, ENPP1, EPAS1, EPDR1, EPHA4, ETV6, EVA1C, EVI2B, EXOC2, FAHD2A, FAM117B, FAM120C, FAM171B, FAM43A, FAM81A, FANCA, FARS2, FAXC, FBXO32, FEZ2, FGF2, FLI1, FLOT1, FLT1, FOXF2, FPR3, FRMD3, FZD6, GABARAPL1, GAD1, GALNS, GAN, GBP4, GCNT2, GCNT4, GCSH, GFPT2, GINS2, GJA1, GLP2R, GLUL, GMPR (PMID 22714537)
- GNA15, GNAL, GNAZ, GNG11, GPAT3, GPC4, GPER1, GPR39, GPRC5B, GRAMD1C, GSE1, GTPBP6, GULP1, H2AC14, H2BC14, H3C8, HERC5, HERC6, HES1, HINT3, HLA-F, HMGCS1, HOMER1, HOXA1, HOXA2, HOXA3, HOXC10, HOXC13, HOXC9, HPCAL1, HPS5, HS6ST1, HSD17B6, HSDL1, HSPA12A, HSPB8, HTR1D, ID3, ID4, IFI30, IFI44, IFIH1, IFIT1, IFITM1, IFT56, IFT70A, IL13RA1, IL1R1, ILRUN, IMPA2, INTS2, IQCK, IQGAP2, IRF8, IRX4, ITPR3, ITPRID2, JHY, KCNG1, KCNG3, KCTD13, KIF5C, KLF11, KLHL36, KREMEN1, KYNU, LAMA4, CERS6, LHX2, LIFR, LINC00670, LINC01116, LIPH, LLGL2, LMX1B, LPAR3, LPCAT1, LRIG3, LRRK1, LURAP1L, LYN, LYPD1, LYPD6, LYPD6B, MAP3K5, MARVELD2, MATN3, MBOAT1, MCF2L2, MCM9, MCOLN2, MCOLN3, MCTP2, MED10, MEIS2, MGARP, MIF4GD, MIR21, MKX, MNS1, MOXD1, MPHOSPH6, MRI1, MRPS18B, MSC, MTARC2, MTUS1, MYLIP, MYO10, MYOCD, MYPN, NCOA7, NDRG2, NEDD9, NEU1, NLRP11, NOL4L, NPR2, NQO2, NTAQ1, NUDT14, NUDT7, OAS3, OASL, OLFML2B, OSBPL5, PABIR3, PBX1, PCDHB12, PCYT2, PDE10A, PDE9A, PDLIM3, PEG10, PERP, CPQ, PHF1, PHKA1, PIEZO2, PLAAT4, PLCG2, PLCXD1, PLEKHH2, PLSCR1, PLSCR4, PNKD, POLR1HASP, POLR3G, POSTN, PPM1H (PMID 22714537)
- PPP2R3B, PRDM1, PRKAR2B, PRKX, PRPS2, PRR16, PRRG4, PRTG, PSMB8, PSMB9, PTGER4, PTPN18, PTPN6, RAB27B, RAB3D, RAB43, RASGRP1, RAVER2, RBM24, REPS2, RESF1, RETREG1, RETREG2, RGL2, RGS9, RHEBL1, RICTOR, RIPK2, RIPK4, RNASET2, RNF157, RNF166, RNF213, RNPEPL1, ROPN1L, RPS6KA5, RPSA2, RTKN, RXRB, S1PR3, SATB2, SC5D, SCD, SCG2, SEMA4D, SEMA6B, SEMA6D, SERPINB9, SERPINB9P1, SERPINE2, SESTD1, SHISAL1, SIM1, SIMC1, SKAP2, SKIC2, SLC12A7, SLC16A13, SLC18B1, SLC22A23, SLC25A6, SLC25A6P2, SLC29A4, SLC37A1, SLC40A1, SLC46A3, SLC47A1, SLC66A3, SLC6A6, SLC7A11, SLC8B1, SLCO4A1, SLIT2, SNCA, SNORA5A, SNX10, SORL1, SPG7, SPMIP4, SPOCK1, SQOR, SRGAP1, SRR, SSTR5-AS1, ST3GAL4, ST3GAL6, ST8SIA6, STEAP2, STEAP3, STK16, STK38L, STOX1, STOX2, STXBP2, SULF1, TANGO2, TAP1, TAPBP, TBC1D7, TCF25, TCF4, TCF7L1, TCTN1, TFAP2C, TFPI2, ALYREF, TLCD1, TLE4, TLR3, TM4SF19, TMEM171, TMEM45A, TMEM52B, TMOD1, TNFAIP2, TOX, TPBG, TPTE2, TRAPPC2L, TRIM16, TRIM16L, TRIM26, TRIM38, TRIM62, TRO, TSPAN15, TSPAN17, TSPAN33, LRRC74BNL, TYRP1, ULK2, USP18, VAMP1, VAMP5, VIT, WIPF1, WIPI1, WNK4, WNT5A, XAF1, ZC3H18, ZCCHC14, ZG16B, ZIC2, ZNF184, ZNF204P, ZNF257, ZNF280B, ZNF385A, ZNF43 (PMID 22714537)
- ZNF443, ZNF506, ZNF542P, ZNF679, ZNF699, ZNF702P, ZNF716, ZNF730, ZNF778 (PMID 22714537)
- ABCC1, ACOT2, ACTG2, ADORA2A, ALCAM, ANTXR2, AOC1, APOE, ARPC2, ATP1B3, BCL2A1, BID, BIRC2, BIRC3, BMP6, BTG1, C1orf198, CALCRL, CAMK1, CCL3L1, CD1C, CD276, CD69, CD83, CD86, CD8A, CFLAR, CHKA, CIDEC, CREM, CRIM1, CTPS1, CTSL, CXCL1, CXCR4, DAB1, DCT, DEAF1, DEPP1, DSG2, DUSP4, DUSP5, EBI3, ECE1, EGR1, ENTPD1, ETS2, FABP5, FARP1, FASN, FOS, FOSL2, FYN, GM2A, GP9, HIP1, HIVEP1, ID2, IDO1, IER2, IGFBP6, IL1R2, IL1RN, IL32, IL6, IL7R, INHBA, INSM1, IRF5, ITGB3, JUNB, LAD1, LAMP3, MAOA, MAP3K14, MDFI, MED22, MGLL, MITF, MMP1, MMP10, MMP3, MS4A7, MST1R, MT1F, MT1G, MTSS1, MYO1E, MYOF, NET1, NFIL3, NFKB1, NFKBIA, NR2F6, NR4A1, NR4A2, NRP2, NUB1, NUP88, OSTF1, PDE4B, PDGFA, PHLDA1, PICALM, PLAAT3, PLAT, PLEK, POLR2A, PORCN, PPP2R1B, PTEN, PTGS2, RAB8B, RALB, RAMP1, RCAN1, REL, RGS1, RGS16, RUBCN, SAMSN1, SAT1, SATB1, SDC2, SELENOK, SEMA5A, SGK1, SLC16A10, SLC2A3, SLC43A3, SLC67A2, SLC7A5, SNED1, SNX14, SOCS3, SRSF5, STAT4, STAT5A, STX11, STX1B, SUGT1, TAC3, TBC1D13, TIAM1, TIMP1, TLN2, TMCC3, TNFAIP3, TNFRSF1B, TOB1 (PMID 16780908)
- TOMM34, TPD52, TRAF1, TRIP10, TTYH3, UBD, VAV2, YWHAH, ZDHHC18 (PMID 16780908)
- ACO2, ACVR1B, ADM, AHDC1, AHNAK2, AREG, ARFIP2, ARPC4, BACH1, BHLHE40, BST2, CARD10, CDC34, CGA, CLTB, COL16A1, COMT, DDIT4, ECM1, EFNA1, EIF4G1, EPHB6, FLNA, FUS, GDF15, GFUS, GNB2, GPX4, GSN, GUK1, H1-10, H2AC18, HNRNPA1, HSF1, HSPA1A, ID1, ITGB4, KLK10, LSR, MAFF, MAPKAPK3, MMP9, MRPL12, MRPL28, MVD, MYO18A, NUP98, ODC1, OGDH, PGF, PIM1, PIN1, PKP3, PLD3, PLEC, PPP1R15A, PPP2R1A, PRSS8, PXDC1, RALY, RPS6KB2, SAA1, SDC4, SEC61B, SEC61G, SFPQ, SGTA, SH3GL1, SLC7A8, SNRPB, SOX9, SP3, TIPARP, TMSB10, TOM1, TRIM29, UBE2M, UBE2S, UPP1, WHR1, YWHAE, ZEB1, ZFP36L2 (PMID 18651567)
- ABCC3, ACOX2, ADORA2B, ANXA1, ANXA2, ARG2, ATF3, CDKN1A, CLIC4, CTSB, DUSP1, FTH1, GABARAPL3, GCLM, GPNMB, HIF1A, HIPK2, HMOX1, HSPA6, HTATIP2, IL1B, JUN, KLF6, MARCKS, ME1, MT1H, MT2A, NINJ1, NQO1, PGD, PIR, PLIN2, PMAIP1, PPARG, RHOC, RIT1, S100A10, S100P, SEMA4C, SOD2, SPTA1, TIMP3 (PMID 16314067)
- ALDOC, ANGPTL4, BCL2L11, BCL9, BNIP3, CDKN2D, CSF3R, ENO2, ETV2, FABP3, FAM162A, GAL3ST4, GPM6B, H3C2, HILPDA, INSIG2, LOX, MAP3K7CL, NAV3, NDRG1, NPAS2, P4HA2, PDE3A, PFKFB3, PGK1, PILRA, PPP2R5B, STC1, TFR2, TNFRSF25, ZBTB10 (PMID 17382205)
- ARL4C, CYTIP, DNAJB6, EHHADH, FCGR2B, GSK3B, GTF2B, HLA-B, IER3, IFRD1, MAFK, NAMPT, NR3C1, OTUD1, PDE4D, SNX9, STAT5B, TGIF1, TNFAIP6, TXNRD1, VDR (PMID 17374397)
- AKR1B1, AKR1B10, AKR1C1, AKR1C3, CAT, FECH, FTL, G6PD, GPX3, GSR, MAFG, MGST1, MT1X, PTGR1, SOD1, SOD3, SRXN1, TXN2, TXNRD2, UGT1A6 (PMID 20566472)
- CXCL3, EFNA3, LEP, SPHK1, TGFB1, THBS2, VEGFA (PMID 18832182)
- CCL1, CCR8, IL10, IL4 (PMID 11145678)
- CCL2, CCL22, CCL4, CXCL10 (PMID 12060402)
- COXFA4L3, IL12B, MX1, TNF (PMID 25673294)
- BAMBI, SNAI1, VEGFD (PMID 20146380)
- IL12A, IL23A, IL27 (PMID 30421605)
- BAX, CASP3 (PMID 35499276)
- CYP1A1, GCLC (PMID 20491607)
- IFNB1, IRF1 (PMID 20525893)
- MMP2, TIMP2 (PMID 15020194)
- CCL3 (PMID 15585374)
- CCR7 (PMID 15304089)
- CXCL8 (PMID 11978798)
- FN1 (PMID 22648416)
- MYC (PMID 19135467)

The compound results in decreased expression of mRNA:
- AASS, ABHD12, ABLIM1, ABRAXAS1, ACBD7, ACOT4, ACSL5, ADAM12, ADAM32, ADAMTS12, ADAMTS3, ADAMTSL1, ADAMTSL3, ADM, AFAP1L2, AGMAT, AGTPBP1, AKAP11, AKR1E2, ALDH1L2, ALG5, ALPK2, ANKRD1, ANO2, ANTXR2, ANXA3, AOX1, AP1AR, APMAP, ARAP2, AREG, ARHGAP42, ARHGAP42P3, ARHGAP5, ARL10, ARMCX1, ARMCX2, ARMCX4, ATL1, ATL3, ATP11A, ATP2B4, ATP8B2, ATRN, BDH1, BEX1, BEX4, BICC1, BMI1, BMPER, BRCC3, BTBD3, C10orf67, C19orf33, C6orf132, CA13, CA9, CASK, CCDC169, CCDC18, CCDC80, CCL28, CD200, CD274, CD74, CDC25B, CDH13, CDH3, CDK14, CDK6, CDKL5, CDO1, CDS2, CFAP251, CFAP44, CHD1L, CHRDL1, CHST11, CHST15, CKB, CNN1, CNNM1, CNTNAP1, COCH, COL12A1, COL4A1, COL8A1, COMMD3, CORO2B, CPE, CPEB3, CPT1C, CRABP2, CREB5, CRLS1, CRNKL1, CRYBG3, CSNK2A1, CSNK2A3, CSPG4, CTH, CTNNAL1, CTSF, CXADR, CXCL8, ACKR3, CXorf38, CYGB, CYP1B1, CYP2U1, DACT1, DAPK1, DCBLD2, DDRGK1, DDX60L, DENND2D, DGKA, DGKH, DGKI, DIAPH2, DNAAF9, DNAJA4, DNAJC1, DNALI1, DNM3, DPP7, DPY19L2P1, DPY19L2P2, DPY19L3, DSTN, DTD1, DTX3, DUSP23, DYNC2H1, DYSF, ECHDC3, EDEM3, EDIL3, EFEMP2, EFNA5, EMP1, ENDOD1, ENPP4, ENTPD6, EPCAM, EPM2AIP1, ESF1, EXOSC8, EXPH5, EYA1 (PMID 22714537)
- EYA2, F2RL2, F3, FABP3, FAM162A, FAM221A, FAM3C, FBLN2, FBN1, FBN2, FBXO4, FGF1, FGF5, FILIP1L, FKBP1A, FLG, FLNC, FMR1, FRMD4A, FRMD5, FRY, FSTL3, FUNDC2, FZD3, GAL, GALC, GAS6, GDNF, GINS1, GLCCI1, GLIPR1, GLIPR2, GLIS3, GLRB, GLYATL1, GLYATL2, GOLGA8B, GPHN, GPR4, GPX7, GREM1, GSPT2, GZF1, H1-0, H4C6, HACD4, HK2, HSPG2, HTR7, IDH3B, IDS, IFNE, IFT88, IGF2BP1, IGFBP4, IL11, IL24, IL32, ILDR2, ISYNA1, ITGA7, ITPA, IVNS1ABP, JMJD8, JRKL, JUP, KAT14, KCTD4, KIAA1217, KIF16B, KIF20B, KIFAP3, KIRREL3, KIT, KITLG, KIZ, KRT17, LAMB3, LAMC1, LAMC2, LBR, LIF, LMBR1, LOX, LRP12, LSP1, LTBP2, MAGI1, MAGI3, MAMLD1, MAN2A1, MAP3K1, MAPK13, MCC, MCM8, MDFIC, MDK, MED4, MEDAG, MELTF, MGME1, MID1, MIR155HG, MIR31HG, MKKS, MLF1, MLLT11, MLLT3, MMP16, MMP24, MPV17L, MRPL1, MSLN, MTMR1, MUC1, MYADM, MYO5C, NANP, NAPB, NAA20, NCF2, NDUFAF5, NEGR1, NEXN, NFASC, NFIB, NINL, NLRP10, NMT2, NMU, NOC3L, NOP56, NOVA1, NPPB, NRG1, NRSN2, NSFL1C, NUP210, OR2A9P, PALLD, PAM, PAMR1, PAQR5, PCGF5, PCNA, PDE4DIP, PDPN, PDZD2, PDZK1, PELI1 (PMID 22714537)
- PELO, PGM1, PIGM, PLAGL1, PLCE1, PLEKHA1, PLEKHA7, PLK2, PLPP4, PLXNA2, PLXNA3, PNPLA4, POGLUT2, POLR3F, PRICKLE1, PRKAB2, PRNP, PROS1, PRRG1, PRUNE2, PSD3, PSMF1, PTPRA, PTPRB, PTPRG, PUM3, PXYLP1, PYGB, QPCT, RAB42, RAB9B, RALGAPA2, RANBP6, RAP1GDS1, RBBP9, RBCK1, RBMS3, RECK, RGL1, RHOBTB1, RNF24, RNLS, ROR1, RPL10, RPL21P28, RPL7AP45, RRBP1, RTL3, S1PR1, SACS, SDR42E1, SEC23B, SECTM1, SEL1L3, SEMA7A, SERP2, SERPINB2, SERPINB7, SERPINH1, SFXN2, SGMS2, SHANK2, SIRPA, SLAMF7, SLC10A4, SLC16A12, SLC19A2, SLC25A30, SLC37A3, SLC38A3, SLC38A5, SLC43A3, SLC4A11, SLC4A4, SLX4IP, SMARCA2, SMYD3, SNORA13, SNORA24, SNORA56, SNORD116-13, SNORD1C, SNORD45C, SNORD60, SNRPB2, SNX5, SPINT2, SPRY3, SPTLC3, SRXN1, SSBP2, STAC, STAMBPL1, STK33, STK35, STS, STXBP6, SULF2, SUSD1, SYTL2, TAGLN, TAS2R10, TASP1, TBC1D20, TCEA3, TENM3, TERC, TES, TGFBR2, THNSL1, THNSL2, THSD4, THY1, TIMP3, TM4SF1, TMA7, TMEM117, TMEM215, TMEM230, TMEM255A, TMOD2, TMPRSS15, TMSB15B, TMX4, TNC, TNFRSF10D, TNIK, TNS1, TRMT6, TRNT1, TSPAN2, TTC13, TTLL7, TTPA, TXNIP, UBE2E2, UBL3, UGGT2, USP2, USP9X, VANGL2, VBP1, VCAN, VLDLR, WTAP, WWC1, XRN2, ZBED10P, ZC3H13, ZC4H2 (PMID 22714537)
- ZDHHC21, ZEB1, ZFHX4, ZFYVE9, ZMYM2, ZNF133, ZNF141, ZNF146, ZNF154, ZNF215, ZNF22, ZNF239, ZNF287, ZNF334, ZNF343, ZNF382, ZNF470, ZNF485, ZNF518A, ZNF518B, ZNF585A, ZNF585B, ZNF608, ZNF610, ZNF660, ZNF826P, ZNF844 (PMID 22714537)
- ABCA6, ACO1, ADCY7, ALOX5AP, APOE, AQP3, ASAH1, ASGR1, ASGR2, B3GAT1, C1QB, C1QC, CA2, CANX, CCL13, CD36, CDH1, CEPT1, CLTB, LUC7L3, CTSC, CTSL, DKC1, DPP4, ENC1, EXOC6, F13A1, FGL2, FKBP1B, FOSL2, FUCA1, GATM, GFRA2, GM2A, GPATCH2L, HERC4, HLA-DMA, IPCEF1, KCNJ10, KCNJ2, KCTD15, KLF4, KRR1, LGALS8, LINC00244, LINS1, LPAR6, MAF, MPZL1, MS4A6A, MST1R, MYCL, MYH10, NAAA, NCOA4, NPL, NREP, NT5C3A, OXCT1, PLAUR, PTGER3, RAB32, RALB, RBM17, RCVRN, REL, RHPN2, RNASE6, SACM1L, SLAMF8, SUGT1, TAF1B, TCF4, TFE3, TLN2, TOGARAM1, TOX, TRIM22, TRIM32, TSPAN7, USP13, VAV2, ZFP36L1, ZFYVE26 (PMID 16780908)
- ABHD10, ARHGAP17, AZIN1, BUB1, CCL2, CCR2, CDH8, CERKL, CISD1, CMPK2, CPNE3, DCTPP1, DPYD, DSE, EMB, GYPB, HEATR5B, IFIT2, MAGEF1, MPO, MRPL35, MRPS6, MYC, PRDX3, PSMA5, PYHIN1, RBPJ, S100B, SEPTIN11, SERBP1, SMC1A, SRP72, STAT1, ZBTB17, ZMYM3 (PMID 17374397)
- ADD3, AQP9, ATP1B3, ATP6V1A, BCL11A, BRD2, CITED2, CSTA, DNAH9, EI24, EIF1AX, ERBB3, FABP5, FBXO9, FETUB, HPGD, IFIT1, IL18, LGALS3, LITAF, MSMB, PLS3, PSMA4, PTMA, RDH11, RPL23, SERPINB3, SERPINB4, TGOLN2, TNFSF10, TRIM33, TRIM38, ZC3HAV1, ZNF91 (PMID 18651567)
- CCL11, HIF1A, NRP2, PLAU, TGFBR1, TYMP (PMID 18832182)
- BCL2, BCL2L1, TGFB1 (PMID 35499276)
- C1QA, TSC22D3 (PMID 25673294)
- CYP1A1, CYP27A1 (PMID 20713136)
- IL1B (PMID 29594315)
- SLC23A2 (PMID 16288478)

The compound results in increased expression of protein:
- CD274, CD80, IL12B, IL1B, TNF (PMID 25673294)
- BCL2, BCL2L1, MKI67, TP53 (PMID 21776270)
- CA9, EPAS1, HIF1A, NDRG1 (PMID 16288478)
- BAX, IL6 (PMID 35499276)
- CASP9, CYCS (PMID 34612572)
- CD83, CD86 (PMID 16099135)
- CCL4 (PMID 16314067)
- CD40 (PMID 17636246)
- CXCL8 (PMID 15081272)
- FGFR2 (PMID 12930308)
- FN1 (PMID 22648416)
- ICAM1 (PMID 19702435)
- IL18 (PMID 23063874)
- IRF1 (PMID 20525893)
- KDM3A (PMID 23546878)
- MYC (PMID 19135467)
- NFE2L2 (PMID 19033392)

The compound affects the expression of mRNA:
- AHCYL1, AMPD3, CCL11, CCL17, CCL22, CCL3, CCL5, CCR1, CCR7, CCR8, CD86, CSF2RB, CXCL2, CXCL8, CXCR4, HPRT1, ICAM1, IL12B, IL15, PGK1, PPIA, TNFRSF1A (PMID 18202158)
- CREB1, NFKB1, TNF (PMID 20385217)
- IFNG (PMID 11145678)

The compound results in increased secretion of protein:
- IFNG, IL4, IL5, TNF (PMID 10929769)
- CCL20, CCL27, IL1A (PMID 15679580)
- IL10, TGFB1 (PMID 15347381)
- IL1B, IL6 (PMID 11033066)
- CCL4 (PMID 16314067)
- CCL5 (PMID 16099135)
- CXCL8 (PMID 12781210)
- IL12B (PMID 17636246)
- MMP2 (PMID 15020194)
- VEGFA (PMID 18832182)

The compound results in decreased expression of protein:
- BCL2, CASP3 (PMID 34612572)
- BCL2L1, TGFB1 (PMID 35499276)
- CD207, CDH1 (PMID 15588916)
- MYC, USP28 (PMID 20046830)

The compound results in increased phosphorylation of protein:
- MAPK1, MAPK3, MAPK8, MAPK9 (PMID 15588916)
- JUN (PMID 20493934)
- MAPK14 (PMID 35499276)
- MYC (PMID 20046830)
- STAT1 (PMID 20525893)

The compound results in increased stability of protein:
- EPAS1 (PMID 20046830)
- HIF1A (PMID 19074761)

The compound results in decreased activity of protein:
- KLK8 (PMID 16800733)
- SOD1 (PMID 35499276)

The compound results in increased degradation of protein:
- MYC (PMID 20046830)
- NFKBIA (PMID 17636246)

The compound affects the localization of protein:
- ARNT (PMID 17382205)

The compound results in increased expression of protein modified form:
- CASP3 (PMID 34612572)

The compound results in increased methylation of protein:
- H3-4 (PMID 19371620)

The compound results in decreased hydroxylation of protein:
- HIF1A (PMID 19074761)

The compound affects the phosphorylation of protein:
- MTF1 (PMID 24962574)

The compound results in increased ubiquitination of protein:
- MYC (PMID 20046830)

The compound results in increased cleavage of protein:
- PARP1 (PMID 19135467)

Interactions in context:
- [macrophage stimulatory lipopeptide 2 co-treated with the compound] results in increased expression of ANGPTL4 mRNA (PMID 18832182)
- pyrazolanthrone inhibits the reaction [the compound results in increased expression of BAX protein] (PMID 35499276)
- SB 203580 inhibits the reaction [the compound results in increased expression of BAX protein] (PMID 35499276)
- 2-(4-morpholinyl)-8-phenyl-4H-1-benzopyran-4-one inhibits the reaction [Selenium inhibits the reaction [the compound results in decreased expression of BCL2 protein]] (PMID 34612572)
- SB 203580 inhibits the reaction [the compound results in decreased expression of BCL2 protein] (PMID 35499276)
- Selenium inhibits the reaction [the compound results in decreased expression of BCL2 protein] (PMID 34612572)
- pyrazolanthrone inhibits the reaction [the compound results in decreased expression of BCL2L1 protein] (PMID 35499276)
- the compound affects the localization of and results in increased expression of BIRC5 protein (PMID 21776270)
- Ascorbic Acid inhibits the reaction [the compound results in increased expression of CA9 protein] (PMID 16288478)
- 2-(4-morpholinyl)-8-phenyl-4H-1-benzopyran-4-one inhibits the reaction [Selenium inhibits the reaction [the compound results in decreased expression of CASP3 protein]] (PMID 34612572)
- 2-(4-morpholinyl)-8-phenyl-4H-1-benzopyran-4-one inhibits the reaction [Selenium inhibits the reaction [the compound results in increased expression of CASP3 protein modified form]] (PMID 34612572)
- the compound inhibits the reaction [Potassium Dichromate results in increased cleavage of and results in increased activity of CASP3 protein] (PMID 20493934)
- the compound results in increased cleavage of and results in increased activity of CASP3 protein (PMID 20493934)
- the compound results in increased expression of and results in increased cleavage of CASP3 protein (PMID 35499276)
- Potassium Dichromate inhibits the reaction [the compound results in increased cleavage of and results in increased activity of CASP3 protein] (PMID 20493934)
- Selenium inhibits the reaction [the compound results in decreased expression of CASP3 protein] (PMID 34612572)
- Selenium inhibits the reaction [the compound results in increased expression of CASP3 protein modified form] (PMID 34612572)
- 2-(4-morpholinyl)-8-phenyl-4H-1-benzopyran-4-one inhibits the reaction [Selenium inhibits the reaction [the compound results in increased expression of CASP9 protein]] (PMID 34612572)
- Selenium inhibits the reaction [the compound results in increased expression of CASP9 protein] (PMID 34612572)
- [macrophage stimulatory lipopeptide 2 co-treated with the compound] results in increased expression of CCL2 mRNA (PMID 18832182)
- IL1A protein affects the reaction [the compound results in increased secretion of CCL20 protein] (PMID 15679580)
- TNF protein affects the reaction [the compound results in increased secretion of CCL20 protein] (PMID 15679580)
- pyrazolanthrone promotes the reaction [the compound results in decreased expression of CD207 protein] (PMID 15588916)
- BAY 11-7085 inhibits the reaction [the compound results in increased expression of CD40 protein] (PMID 17636246)
- BAY 11-7085 inhibits the reaction [the compound results in increased expression of CD83 protein] (PMID 17636246)
- lipopolysaccharide, E coli O55-B5 promotes the reaction [the compound results in increased expression of CD83 protein] (PMID 16099135)
- TNF protein promotes the reaction [the compound results in increased expression of CD83 protein] (PMID 16099135)
- Acetylcysteine inhibits the reaction [the compound results in increased expression of CD86 protein] (PMID 20417223)
- BAY 11-7085 inhibits the reaction [the compound results in increased expression of CD86 protein] (PMID 17636246)
- pyrazolanthrone promotes the reaction [the compound results in decreased expression of CDH1 protein] (PMID 15588916)
- CREB1 protein promotes the reaction [[the compound co-treated with Dinoprostone] results in increased secretion of CXCL8 protein] (PMID 23526216)
- [the compound co-treated with Dinoprostone] results in increased expression of CREB1 protein (PMID 23526216)
- HIF1A protein promotes the reaction [[macrophage stimulatory lipopeptide 2 co-treated with the compound] results in increased secretion of CXCL1 protein] (PMID 18832182)
- macrophage stimulatory lipopeptide 2 promotes the reaction [the compound results in increased expression of CXCL1 mRNA] (PMID 18832182)
- the compound promotes the reaction [macrophage stimulatory lipopeptide 2 results in increased expression of CXCL1 mRNA] (PMID 18832182)
- the compound promotes the reaction [macrophage stimulatory lipopeptide 2 results in increased secretion of CXCL1 protein] (PMID 18832182)
- PTGS2 protein promotes the reaction [[the compound co-treated with macrophage stimulatory lipopeptide 2] results in increased secretion of CXCL1 protein] (PMID 18832182)
- [macrophage stimulatory lipopeptide 2 co-treated with the compound] results in increased expression of CXCL10 mRNA (PMID 18832182)
- N-(2-cyclohexyloxy-4-nitrophenyl)methanesulfonamide inhibits the reaction [the compound inhibits the reaction [macrophage stimulatory lipopeptide 2 results in increased secretion of CXCL10 protein]] (PMID 18096868)
- the compound inhibits the reaction [macrophage stimulatory lipopeptide 2 results in increased expression of CXCL10 mRNA] (PMID 18096868, 18832182)
- the compound inhibits the reaction [macrophage stimulatory lipopeptide 2 results in increased secretion of CXCL10 protein] (PMID 18096868)
- macrophage stimulatory lipopeptide 2 promotes the reaction [the compound results in increased expression of CXCL3 mRNA] (PMID 18832182)
- the compound promotes the reaction [macrophage stimulatory lipopeptide 2 results in increased expression of CXCL3 mRNA] (PMID 18832182)
- HIF1A protein promotes the reaction [[macrophage stimulatory lipopeptide 2 co-treated with the compound] results in increased secretion of CXCL5 protein] (PMID 18832182)
- [the compound co-treated with macrophage stimulatory lipopeptide 2] results in increased expression of CXCL5 mRNA (PMID 18832182)
- [the compound co-treated with macrophage stimulatory lipopeptide 2] results in increased secretion of CXCL5 protein (PMID 18832182)
- PTGS2 protein promotes the reaction [[the compound co-treated with macrophage stimulatory lipopeptide 2] results in increased secretion of CXCL5 protein] (PMID 18832182)
- the compound promotes the reaction [macrophage stimulatory lipopeptide 2 results in increased expression of CXCL6 mRNA] (PMID 18832182)
- 6-isopropoxy-9-oxoxanthene-2-carboxylic acid inhibits the reaction [[the compound co-treated with Dinoprostone] results in increased secretion of CXCL8 protein] (PMID 23526216)
- Acetylcysteine inhibits the reaction [the compound results in increased expression of CXCL8 mRNA] (PMID 21920952)
- BAY 11-7085 inhibits the reaction [the compound results in increased secretion of CXCL8 protein] (PMID 17636246)
- [[Dinoprostone results in increased activity of PTGER2 protein] which results in increased susceptibility to the compound] which results in increased secretion of CXCL8 protein (PMID 23526216)
- [[Dinoprostone results in increased activity of PTGER4 protein] which results in increased susceptibility to the compound] which results in increased secretion of CXCL8 protein (PMID 23526216)
- ferric chloride inhibits the reaction [the compound results in increased expression of CXCL8 protein] (PMID 15081272)
- ferrous sulfate inhibits the reaction [the compound results in increased expression of CXCL8 protein] (PMID 15081272)
- HIF1A protein promotes the reaction [[macrophage stimulatory lipopeptide 2 co-treated with the compound] results in increased secretion of CXCL8 protein] (PMID 18832182)
- HIF1A protein promotes the reaction [[the compound co-treated with Dinoprostone] results in increased secretion of CXCL8 protein] (PMID 23526216)
- IL1A protein affects the reaction [the compound results in increased secretion of CXCL8 protein] (PMID 15679580)
- L-161982 inhibits the reaction [[the compound co-treated with Dinoprostone] results in increased secretion of CXCL8 protein] (PMID 23526216)
- [macrophage stimulatory lipopeptide 2 co-treated with the compound] results in increased expression of CXCL8 mRNA (PMID 18832182)
- N-(2-cyclohexyloxy-4-nitrophenyl)methanesulfonamide inhibits the reaction [the compound promotes the reaction [macrophage stimulatory lipopeptide 2 results in increased secretion of CXCL8 protein]] (PMID 18096868)
- [the compound co-treated with butaprost] results in increased secretion of CXCL8 protein (PMID 23526216)
- [the compound co-treated with Colforsin] results in increased secretion of CXCL8 protein (PMID 23526216)
- [the compound co-treated with Dinoprostone] results in increased secretion of CXCL8 protein (PMID 18832182, 23526216)
- [the compound co-treated with lipopolysaccharide, E. coli O26-B6] results in decreased expression of CXCL8 mRNA (PMID 29594315)
- [the compound co-treated with TR4161] results in increased secretion of CXCL8 protein (PMID 23526216)
- the compound promotes the reaction [macrophage stimulatory lipopeptide 2 results in increased expression of CXCL8 mRNA] (PMID 18096868)
- the compound promotes the reaction [macrophage stimulatory lipopeptide 2 results in increased secretion of CXCL8 protein] (PMID 18096868)
- PTGS2 protein promotes the reaction [[the compound co-treated with macrophage stimulatory lipopeptide 2] results in increased secretion of CXCL8 protein] (PMID 18832182)
- SB 203580 affects the reaction [the compound results in increased secretion of CXCL8 protein] (PMID 18494145)
- SB 203580 inhibits the reaction [[the compound co-treated with Dinoprostone] results in increased secretion of CXCL8 protein] (PMID 23526216)

Compound: nickel sulfate (MeSH C029938)
